Category: Cytokinetic bridge;Nucleoli
Organism: Homo sapiens
Source: HPA subcellular, additional location

Members (2):
- KYAT3, RBM20